# Single-strand selective monofunctional uracil DNA glycosylase (gene SMUG1, UniProt Q53HV7, HMDBP12343)

Organism: Homo sapiens
EC: 3.2.2.-
Specific function: Recognizes base lesions in the genome and initiates base excision DNA repair. Acts as a monofunctional DNA glycosylase specific for uracil (U) residues in DNA with a preference for single-stranded DNA substrates. The activity is greater toward mismatches (U/G) compared to matches (U/A). Excises uracil (U), 5-formyluracil (fU) and uracil derivatives bearing an oxidized group at C5 [5-hydroxyuracil (hoU) and 5-hydroxymethyluracil (hmU)] in ssDNA and dsDNA, but not analogous cytosine derivatives (5-hydroxycytosine and 5-formylcytosine), nor other oxidized bases. The activity is damage-specific and salt-dependent. The substrate preference is the following: ssDNA > dsDNA (G pair) = dsDNA (A pair) at low salt concentration, and dsDNA (G pair) > dsDNA (A pair) > ssDNA at high salt concentration.

## Pathways
Base excision repair (map03410)

## Associated metabolites
5-Formylcytosine

## Gene Ontology
Biological process: base-excision repair; base-excision repair, gap-filling; depyrimidination
Cellular component: cytosol; fibrillar center; nucleoplasm; nucleolus
Molecular function: uracil DNA N-glycosylase activity; single-strand selective uracil DNA N-glycosylase activity; oxidized pyrimidine nucleobase lesion DNA N-glycosylase activity; DNA N-glycosylase activity; identical protein binding; DNA binding

## References
PMID 14702039, PMID 15489334, PMID 10074426, PMID 12718543, PMID 11526119, PMID 12161446, PMID 15466595